Caption: Stool metabolomic pathway network analysis of lipid, cofactor and vitamin metabolites significantly different in rice bran consumers at 4 weeks compared with baseline. Pathway specific network views (Cytoscape) are presented for (a) steroid metabolism, (b) primary bile acid metabolism, (c) inositol metabolism, (d) cofactors and vitamin metabolism. Each metabolite is represented as a node, extending from a central metabolic pathway (with pathway impact score). A pathway set enrichment score ≥2 implies that pathway contains more metabolites of statistical significance relative to the entire study. The size of a node is proportional to the fold change between baseline and 4-week time points. A node coloured red represents metabolites with significantly (P ≤0·05) higher expression at 4 weeks compared with baseline. A node coloured dark green represents metabolites with significantly lower expression at 4 weeks compared with baseline. Nodes coloured pink or light green represent metabolites trending towards significance (0·05 < P ≤0·1) with higher expression at 4 weeks and lower expression at 4 weeks, respectively. CEHC, carboxyethyl-hydroxychroman.
Paper: Heat-stabilised rice bran consumption by colorectal cancer survivors modulates stool metabolite profiles and metabolic networks: a randomised controlled trial. Dustin G. Brown, et al. Br J Nutr. 2017 May;117(9):1244-1256. PMC5654571, F3
Pathway figure: Stool metabolomic pathway network analysis of lipid, cofactor and vitamin metabolites significantly different in rice bran consumers at 4 weeks compared with baseline
